4-amino-4-deoxy-alpha-L-arabinose undecaprenyl phosphate biosynthesis in Photorhabdus laumondii subsp. laumondii (strain DSM 15139 / CIP 105565 / TT01) (Photorhabdus luminescens subsp. laumondii)

Class: Glycolipid biosynthesis

Sub-pathway: 4-amino-4-deoxy-alpha-L-arabinose undecaprenyl phosphate from UDP-4-deoxy-4-formamido-beta-L-arabinose and undecaprenyl phosphate
Step 1 of 2: Undecaprenyl-phosphate 4-deoxy-4-formamido-L-arabinose transferase, gene arnC (plu2659), UniProt Q7N3Q6, EC 2.4.2.53
  UDP-4-deoxy-4-formamido-beta-L-arabinose + di-trans,octa-cis-undecaprenyl phosphate = 4-deoxy-4-formamido-alpha-L-arabinopyranosyl di-trans,octa-cis-undecaprenyl phosphate + UDP [RHEA:27722]
  Location: Cell inner membrane; Multi-pass membrane protein
  Evidence for the pathway: by sequence model
Step 2 of 2: Probable 4-deoxy-4-formamido-L-arabinose-phosphoundecaprenol deformylase ArnD, gene arnD (plu2657), UniProt Q7N3Q8, EC 3.5.1.n3
  4-deoxy-4-formamido-alpha-L-arabinopyranosyl di-trans,octa-cis-undecaprenyl phosphate + H2O = 4-amino-4-deoxy-alpha-L-arabinopyranosyl di-trans,octa-cis-undecaprenyl phosphate + formate [RHEA:27734]
  Evidence for the pathway: by sequence model
